(3S)-3-Isopropenyl-6-oxoheptanoyl-CoA (cpd08275) in ModelSEED biochemistry

formula C31H46N7O18P3S, charge -4, mass 930.0; SMILES C=C(C)[C@@H](CCC(C)=O)CC(=O)SCCNC(=O)CCNC(=O)[C@H](O)C(C)(C)COP(=O)([O-])OP(=O)([O-])OC[C@H]1O[C@@H](n2cnc3c(N)ncnc32)[C@H](O)[C@@H]1OP(=O)([O-])[O-]; InChIKey VMTHAXKUEKKCEY-PNPVFPMQSA-J

KEGG C11421; MetaCyc CPD-10066

Formed in:
- (3S)-3-Isopropenyl-6-oxoheptanoate => (3S)-3-Isopropenyl-6-oxoheptanoyl-CoA (rxn04263, EC 6.2.1.-)
- ATP + CoA + (3S)-3-Isopropenyl-6-oxoheptanoate <=> ADP + Phosphate + (3S)-3-Isopropenyl-6-oxoheptanoyl-CoA (rxn25562)